2-(1-hydroxyethyl)thiamine diphosphate + 2-oxobutanoate = (S)-2-ethyl-2-hydroxy-3-oxobutanoate + thiamine diphosphate
Rhea reaction RHEA:33691

Left side:
- 2-(1-hydroxyethyl)thiamine diphosphate [2-(1-hydroxyethyl)thiamine diphosphate(2−)]: CHEBI:58939; formula C14H20N4O8P2S, charge -2; SMILES Cc1ncc(C[n+]2c(C(C)O)sc(CCOP(=O)([O-])OP(=O)([O-])[O-])c2C)c(N)n1
- 2-oxobutanoate: CHEBI:16763; formula C4H5O3, charge -1; SMILES CCC(=O)C(=O)[O-]
Right side:
- (S)-2-ethyl-2-hydroxy-3-oxobutanoate [(S)-2-acetyl-2-hydroxybutanoate]: CHEBI:49256; formula C6H9O4, charge -1; SMILES CC[C@](O)(C(C)=O)C(=O)[O-]
- thiamine diphosphate [thiamine(1+) diphosphate(3−)]: CHEBI:58937; formula C12H16N4O7P2S, charge -2; SMILES Cc1ncc(C[n+]2csc(CCOP(=O)([O-])OP(=O)([O-])[O-])c2C)c(N)n1
Reaction SMILES (left to right): CC1=NC(N)=C(C[N+]2=C(C(C)O)SC(CCOP(=O)([O-])OP(=O)([O-])[O-])=C2C)C=N1.CCC(=O)C(=O)[O-]>>CC[C@](O)(C(C)=O)C(=O)[O-].CC1=NC(N)=C(C[N+]2=CSC(CCOP(=O)([O-])OP(=O)([O-])[O-])=C2C)C=N1
Status: approved, chemically balanced.
Cross-references: KEGG R04673
